Reaction: GDP (MNXM1103285) + CO2 (MNXM13) + phosphoenolpyruvate (MNXM73) = GTP (MNXM1103553) + oxaloacetate (MNXM46)
Mass and charge balanced.
Compounds:
- GDP (MNXM1103285; chebi:58189), C10H12N5O11P2, charge -3, SMILES NC1=NC2=C(N=CN2[C@@H]2O[C@H](COP(=O)([O-])OP(=O)([O-])[O-])[C@@H](O)[C@H]2O)C(=O)N1
- CO2 (MNXM13; chebi:16526), CO2, charge 0, SMILES O=C=O
- phosphoenolpyruvate (MNXM73; chebi:58702), C3H2O6P, charge -3, SMILES C=C(OP(=O)([O-])[O-])C(=O)[O-]
- GTP (MNXM1103553; chebi:37565), C10H12N5O14P3, charge -4, SMILES NC1=NC2=C(N=CN2[C@@H]2O[C@H](COP(=O)([O-])OP(=O)([O-])OP(=O)([O-])[O-])[C@@H](O)[C@H]2O)C(=O)N1
- oxaloacetate (MNXM46; chebi:16452), C4H2O5, charge -2, SMILES O=C([O-])CC(=O)C(=O)[O-]

The same reaction in each source database:
- BiGG: CO2 CO2 + GDP C10H12N5O11P2 + Phosphoenolpyruvate = GTP C10H12N5O14P3 + Oxaloacetate
- KEGG: GTP + Oxaloacetate <=> GDP + Phosphoenolpyruvate + CO2
- MetaCyc: oxaloacetate + GTP <=> CO2 + phosphoenolpyruvate + GDP
- Rhea: oxaloacetate + GTP = phosphoenolpyruvate + GDP + CO2
- SABIO-RK: GTP + Oxaloacetate = Phosphoenolpyruvate + CO2 + GDP
- ModelSEED: Oxaloacetate + GTP = CO2 + GDP + Phosphoenolpyruvate
- VMH: Oxaloacetate + GTP => Carbon dioxide + Phosphoenolpyruvate + GDP
- VMH: GTP + Oxaloacetate => Carbon dioxide + GDP + Phosphoenolpyruvate

Names: Phosphoenolpyruvate carboxykinase (GTP); GTP:oxaloacetate carboxy-lyase (adding GTP;phosphoenolpyruvate-forming); GTP:oxaloacetate carboxy-lyase (transphosphorylating); GTP:oxaloacetate carboxy-lyase (adding GTP, phosphoenolpyruvate-forming); PEP carboxylase; R00431; phosphoenolpyruvate carboxykinase; phosphoenolpyruvate carboxykinase (GTP); phosphoenolpyruvate carboxylase; phosphoenolpyruvic carboxykinase; phosphoenolpyruvic carboxykinase (GTP); phosphoenolpyruvic carboxylase (GTP); phosphopyruvate (guanosine triphosphate) carboxykinase; phosphopyruvate carboxylase; phosphopyruvate carboxylase (GTP); phosphoenolpyruvate carboxykinase (ATP)
EC numbers: 4.1.1.32 (phosphoenolpyruvate carboxykinase (GTP)); 4.1.1.49 (phosphoenolpyruvate carboxykinase (ATP))
Source identifiers: BiGG PEPCK_re, BiGG PEPCKm, KEGG R00431, MetaCyc 4.1.1.32-RXN, Rhea 10388, SABIO-RK 106, ModelSEED rxn00305, VMH PEPCK, VMH PEPCKm
MetaNetX MNXR188627
